Reaction: H(+) (MNXM1) + succinate (MNXM25) + D-cystathionine (MNXM729663) = L-cysteine (MNXM738068) + O-succinyl-L-homoserine (MNXM820)
Mass and charge balanced.

The same reaction in each source database:
- ModelSEED: Succinate + H+ + Cystathionine = L-Cysteine + O-Succinyl-L-homoserine
- ModelSEED: L-Cysteine + O-Succinyl-L-homoserine = Succinate + H+ + Cystathionine

Names: R02508; O-Succinyl-L-homoserine succinate-lyase (adding cysteine); O-succinylhomoserine (thiol)-lyase; O-succinylhomoserine lyase reversible; O-succinylhomoserinelyasereversible; rxn484_p; cystathionine gamma-synthase
EC numbers: 2.5.1.48 (cystathionine gamma-synthase)
Source identifiers: ModelSEED rxn01816, ModelSEED rxn32907
MetaNetX MNXR147683
